MNXR203333: 2-methoxy-6-polyprenylphenol 4-hydroxylase

Reaction: 2 oxidized [2Fe-2S]-[ferredoxin] (MNXM1089881) + 2-methoxy-6-(all-trans-decaprenyl)benzene-1,4-diol (MNXM9809) + H2O (WATER) = 2 reduced [2Fe-2S]-[ferredoxin] (MNXM1089882) + 2-methoxy-6-(all-trans-decaprenyl)phenol (MNXM4967) + O2 (MNXM735438)
Not balanced or not checked.
Compounds:
- oxidized [2Fe-2S]-[ferredoxin] (MNXM1089881; rheaG:10000)
- 2-methoxy-6-(all-trans-decaprenyl)benzene-1,4-diol (MNXM9809; chebi:64180), C57H88O3, charge 0, SMILES COC1=C(O)C(C/C=C(\C)CC/C=C(\C)CC/C=C(\C)CC/C=C(\C)CC/C=C(\C)CC/C=C(\C)CC/C=C(\C)CC/C=C(\C)CC/C=C(\C)CCC=C(C)C)=CC(O)=C1
- H2O (WATER; mnx:WATER), H2O, charge 0, SMILES [H]O[H]
- reduced [2Fe-2S]-[ferredoxin] (MNXM1089882; rheaG:10001)
- 2-methoxy-6-(all-trans-decaprenyl)phenol (MNXM4967; chebi:50774), C57H88O2, charge 0, SMILES COC1=CC=CC(C/C=C(\C)CC/C=C(\C)CC/C=C(\C)CC/C=C(\C)CC/C=C(\C)CC/C=C(\C)CC/C=C(\C)CC/C=C(\C)CC/C=C(\C)CCC=C(C)C)=C1O
- O2 (MNXM735438; chebi:15379), O2, charge 0, SMILES O=O
EC numbers: 1.14.15.46 (2-methoxy-6-polyprenylphenol 4-hydroxylase)

The same reaction in each source database:
- Rhea 81295: 2-methoxy-6-(all-trans-decaprenyl)phenol + 2 reduced [2Fe-2S]-[ferredoxin] + O2 + 2 H(+) = 2-methoxy-6-(all-trans-decaprenyl)benzene-1,4-diol + 2 oxidized [2Fe-2S]-[ferredoxin] + H2O
